Organism: Mus musculus
Source: CORUM
Purification: affinity chromatography technologies;  cosedimentation through density gradients
Reference: PMID 10219083

Subunits (4):
- Pold2 (polymerase (DNA directed), delta 2, regulatory subunit): DNA polymerase delta subunit 2
- Pold4 (polymerase (DNA-directed), delta 4): DNA polymerase delta subunit 4
- Pold1 (polymerase (DNA directed), delta 1, catalytic subunit): DNA polymerase delta catalytic subunit
- Pold3 (polymerase (DNA-directed), delta 3, accessory subunit): DNA polymerase delta subunit 3

Complex: DNA polymerase delta complex
Pold4 (=p66) is not absolutely necessary for polymerase activity.
Functions: DNA replication; nucleus
